cyb5b (ZFIN:ZDB-GENE-040426-2614)
GO-CAM causal activity model. Organism: Danio rerio.

Annotated activities:
- cyb5b has heme binding [PMID 31257865]
- cyb5b has oxidoreductase activity [PMID 31257865]